Reaction class: C1y-C5x:*-*:C1y+C5x+O1a-C1y+C5x+O5x
KEGG reaction class RC02328 (atom-type changes at the reaction centre, the different atoms and the matched atoms)

[Substrate-product pairs]
dTDP-3,4-dioxo-2,6-dideoxy-D-glucose / dTDP-3-oxo-2,6-dideoxy-D-glucose
5-epi-Valiolone / 2-Keto-5-epi-valiolone

[Reactions]
dTDP-3,4-dioxo-2,6-dideoxy-D-glucose <=> dTDP-3-oxo-2,6-dideoxy-D-glucose (R08927)
5-epi-Valiolone <=> 2-Keto-5-epi-valiolone (R11253)

[Pathways]
Polyketide sugar unit biosynthesis (rn00523)
Acarbose and validamycin biosynthesis (rn00525)
Metabolic pathways (rn01100)
Biosynthesis of secondary metabolites (rn01110)
Biosynthesis of nucleotide sugars (rn01250)

[Orthologs]
dTDP-4-keto-6-deoxyhexose reductase (K19859)
5-epi-valiolone oxidase [EC:1.1.3.-] (K20441)
